Cytochrome b (gene cytb, UniProt C1K0P3, BMDBP01537)

Organism: Bos taurus
Type: enzyme
General function: Energy production and conversion

Associated metabolites
Iron; Heme